Organism: Bos taurus
Type: enzyme
EC: 3.1.-.-
General function: Involved in zinc ion binding
Specific function: Plays a role in the cellular response to hydrogen peroxide and in the maintenance of mitochondrial integrity under conditions of cellular stress (By similarity). Involved in the endoplasmic reticulum (ER)-associated degradation (ERAD) pathway (By similarity).

Associated metabolites
Zinc

Protein: Ankyrin repeat and zinc finger domain-containing protein 1 (gene ANKZF1, UniProt Q58CQ5, BMDBP02502)